CETN3 (Homo sapiens): relations recorded in Comparative Toxicogenomics Database
This database curates links between chemicals and genes. Its gene-to-gene pairs are inferred by rule, often only because both genes are linked to the same chemical, so the cited papers may not show a direct effect.

CETN3 has its expression controlled by INS [PMID 28628672].
CETN3 has its state changed by AQP7 [PMID 11972053, 32406909]; AQP9 [PMID 11972053, 19341753, 32406909]; AS3MT [PMID 28537708, 32406909]; CTSL [PMID 23968587, 32406909]; FLG [PMID 28525834, 31745603]; GSTO1 [PMID 16930657, 32406909]; PNP [PMID 12928150, 19248796, 32406909]; SLCO1B1 [PMID 16479312, 32406909]; UGT2B15 [PMID 31745603, 33113465].
CETN3 is affected by (-)-epigallocatechin 3-gallate [PMID 22079256]; 17beta-estradiol [PMID 31614463, 32622090]; 2-methylcholine [PMID 21179406]; 3-isobutyl-1-methyl-7H-xanthine [PMID 28628672]; 4,4'-sulfonyldiphenol [PMID 28628672]; 5-aza-2'-deoxycytidine [PMID 23300844]; CGP 52608 [PMID 28238834]; Rosiglitazone [PMID 17639046]; acrolein [PMID 32699268]; aflatoxin B1 [PMID 27153756]; aflatoxin M1 [PMID 30928695]; alpha-pinene [PMID 32699268]; antimycin A [PMID 33512557]; arsenite(3-) [PMID 32406909]; azoxystrobin [PMID 33512557]; chromium(6+) [PMID 30690063]; cisplatin [PMID 23300844]; cobalt dichloride [PMID 19376846]; copper(II) sulfate [PMID 19549813]; cyclosporin A [PMID 25562108]; deguelin [PMID 33512557]; dexamethasone [PMID 28628672]; dicrotophos [PMID 28302478]; ethanol [PMID 23378141, 29432896]; indometacin [PMID 28628672].
CETN3 is affected by methylparaben [PMID 31745603]; ozone [PMID 32699268]; paraquat [PMID 35182771]; potassium chromate [PMID 22079256, 22714537]; valproic acid [PMID 15901671, 25979313, 29154799]; volatile organic compound [PMID 32699268].
CETN3 is in a complex with G3BP1; RORA.